Organism: Pseudomonas aeruginosa PAO1
Location: Cytoplasmic

Protein: conserved hypothetical protein (PA3731); also called yjfJ